THF regulon
Clostridium tetani E88, RegPrecise 3

Biological process: Folate metabolism
Effector: Tetrahydrofolate
Regulator family: RF01831
Regulog: THF - Clostridiaceae
Regulator type: RNA regulatory element
Size: 1 genes in 1 operons
Method: comparative genomics reconstruction; positions are relative to the first gene's start codon

Regulated operons:
Operon folT
  Element: AGTTAGAGTAGGTGA... at -158 (score 70)
  folT (CTC01689): Substrate-specific component FolT of folate ECF transporter
